# isochorismate synthase
KEGG ortholog K02361
Symbol: entC
EC: 5.4.4.2

Reactions catalysed:
Chorismate <=> Isochorismate (R01717)

Pathways:
Ubiquinone and other terpenoid-quinone biosynthesis (map00130)
Biosynthesis of siderophore group nonribosomal peptides (map01053)
Metabolic pathways (map01100)
Biosynthesis of secondary metabolites (map01110)

Functional classification:
Enzymes > 5. Isomerases > 5.4  Intramolecular transferases > 5.4.4  Transferring hydroxy groups > 5.4.4.2  isochorismate synthase

Genes in model organisms:
Escherichia coli K-12 MG1655: entC
Bacillus subtilis subsp. subtilis 168: dhbC
Mycobacterium tuberculosis H37Rv: entC

Cross-references:
COG: COG1169
GO: 0008909

References:
Ozenberger BA et al. Nucleotide sequence of Escherichia coli isochorismate synthetase gene entC and evolutionary relationship of isochorismate synthetase and other chorismate-utilizing enzymes. J Bacteriol 171:775-83 (1989) PMID:2536681
